indole-3-acetate degradation II (MetaCyc pathway; reactions matched in BKMS-react)

1. (indol-3-yl)acetate + NADH + H+ + O2 = (2-hydroxy-1H-indol-3-yl)acetate + NAD+ + H2O
   enzyme: indole-3-acetate monooxygenase (EC 1.14.13.235)
   note: natural substrates
   ids: MetaCyc RXN-14711; BRENDA BR52030
2. O-aminobenzaldehyde + dioxygen + NADPH = anthranilate + NADP+ + H2O
   enzyme:  (EC 1.14.13)
   note: natural substrates
   ids: MetaCyc RXN-15191
3. (2-hydroxy-1H-indol-3-yl)acetate + dioxygen + NADH + H+ = 2-(3-hydroxy-2-oxo-1H-indol-3-yl)acetate + H2O + NAD+
   enzyme:  (EC 1.14.13)
   note: natural substrates
   ids: MetaCyc RXN-3941
4. 2-(3-hydroxy-2-oxo-1H-indol-3-yl)acetate + reduced two electron carrier = 3-hydroxyindolin-2-one + acetate + oxidized electron carrier
   enzyme: no enzyme assigned
   note: This hypothetical reaction has not been characterized. As written, it is not balanced for charge, indicating that it differs from the real transformation.; natural substrates, generic
   ids: MetaCyc RXN-3942
5. 3-hydroxyindolin-2-one + oxidized electron carrier = isatin + reduced two electron carrier
   enzyme:  (EC 1.1)
   note: natural substrates, generic
   ids: MetaCyc RXN-3943
6. isatin + H2O = isatinate
   enzyme: isatin hydrolase (EC 3.5.2.20)
   note: natural substrates
   ids: MetaCyc RXN-3944; BRENDA BR51193
7. isatinate + H+ = O-aminobenzaldehyde + CO2
   enzyme: benzoylformate decarboxylase (EC 4.1.1.7)
   note: This reaction is incomplete, and is part of the pathway proposed for the degradation of indole-3-acetate to anthranilate |CITS: [olesen96][7592320]|.; natural substrates
   ids: MetaCyc RXN-3945
Gene names in square brackets are Swiss-Prot proteins with that EC number.